Regulator: MAPT (microtubule associated protein tau)
Species: Homo sapiens
Database: CollecTRI2
Regulator class: other regulator or complex
Content: signed links from curated resources and from text mining of abstracts (ExTRI2); counts in brackets are statements of an increase or a decrease

Repressed targets (1):
- FOS (Fos proto-oncogene, AP-1 transcription factor subunit): GOA
